L-tryptophan biosynthesis in Pseudomonas savastanoi pv. phaseolicola (Pseudomonas syringae pv. phaseolicola)

Class: Amino-acid biosynthesis

Sub-pathway: L-tryptophan from chorismate
Step 5 of 5: Tryptophan synthase beta chain, gene trpB, UniProt Q849P2, EC 4.2.1.20
  (1S,2R)-1-C-(indol-3-yl)glycerol 3-phosphate + L-serine = D-glyceraldehyde 3-phosphate + L-tryptophan + H2O [RHEA:10532]
  Cofactors: pyridoxal 5'-phosphate
  Evidence for the pathway: by sequence model
